EC 2.4.1.99: sucrose:sucrose fructosyltransferase (BRENDA) (part 1 of 3)
Reaction: 2 sucrose = D-glucose + beta-D-fructofuranosyl-(2->1)-beta-D-fructofuranosyl alpha-D-glucopyranoside
Class: Transferases > Glycosyltransferases > Hexosyltransferases
Synonyms: 1-SST, 1-sucrose:sucrose fructosyltransferase, 6-SST, 6G-FFT2, fructooligosaccharide-producing extracellular enzyme, fructosyl-transferase, fructosyltransferase, sucrose 1F-, FST-1, FT1, FTA, SST, Suc:Suc 1-fructosyltransferase, sucrose 1F-fructosyltransferase, sucrose-sucrose 1-fructosyltransferase, sucrose:sucrose 1-D-fructosyltransferase, sucrose:sucrose 1-fructosyltransferase, sucrose:sucrose 1F-beta-D-fructosyltransferase, sucrose:sucrose 6-fructosyltransferase, sucrose:sucrose fructosyltransferase, sucrose:sucrose-1-fructosyltransferase
MetaCyc pathways: fructan biosynthesis; sucrose degradation III (sucrose invertase); sucrose degradation V (sucrose alpha-glucosidase)
KEGG pathways: Biosynthesis of secondary metabolites; Galactose metabolism; Starch and sucrose metabolism

Protein in Lolium arundinaceum: 1-SST (Q9FSV7) [Luscher 2000b, Altenbach 2004, Altenbach 2005]; 1-SST (Q9FSV7) (before known as Festuca arundinacea) [Altenbach 2009]; tall fescue [Hernandez 2018]
Substrates and products in Lolium arundinaceum: sucrose + sucrose -> D-glucose + 1F-beta-D-fructosylsucrose (product: and moderate production of nystose) [Luscher 2000b]; sucrose + sucrose -> 1-kestose + D-glucose (product: plus a small amount of fructose and traces of nystose, products of both native enzyme and chimeric enzyme with large subunit of festuca enzyme and the small subunit of barley sucrose:fructan 6-D-fructosyltransferase) [Altenbach 2004]; 1-SST shows relatively low hydrolase activity at all offered sucrose concentrations as compared to the glycosyltransferase activity [Altenbach 2009]; sucrose + sucrose -> D-glucose + 1-kestose [Altenbach 2009]; 1-kestose + 1-kestose -> fructose + nystose (23% activity compared to sucrose) [Hernandez 2018]; crystalline cane sugar -> 1-kestose + sucrose + D-glucose + nystose [Hernandez 2018]; fructosyl-nystose + H2O -> ? (4% activity compared to sucrose. The reaction generates mainly hydrolytic products) [Hernandez 2018]; no activity with melezitose, inulin and levan [Hernandez 2018]; nystose + H2O -> ? (8% activity compared to sucrose. The reaction generates mainly hydrolytic products) [Hernandez 2018]; raffinose + H2O -> ? (14% activity compared to sucrose. The reaction generates mainly hydrolytic products) [Hernandez 2018]; stachyose + H2O -> ? (2% activity compared to sucrose. The reaction generates mainly hydrolytic products) [Hernandez 2018]; sucrose + sucrose -> 1-kestose + nystose (100% activity) [Hernandez 2018]
Metals and ions in Lolium arundinaceum: the addition of NaCl, KCl, CaCl2 MnCl2, CoCl2 or MgCl2 does not vary the initial rates of glucose released from sucrose [Hernandez 2018]
Inhibitors (-) in Lolium arundinaceum: Cu2+ (a concentration of 10 mM is deleterious for enzyme activity) [Hernandez 2018]; EDTA (4.7% inhibition at 1 mM) [Hernandez 2018]; Fe2+ (a concentration of 10 mM is deleterious for enzyme activity) [Hernandez 2018]; Hg2+ (a concentration of 10 mM is deleterious for enzyme activity) [Hernandez 2018]; Ni2+ (a concentration of 10 mM is deleterious for enzyme activity) [Hernandez 2018]; Zn2+ (a concentration of 10 mM is deleterious for enzyme activity) [Hernandez 2018]
KM in Lolium arundinaceum: 5.8 mM for sucrose (wild type enzyme) [Altenbach 2009]
Post-translational modification in Lolium arundinaceum: glycoprotein (N-glycosylation influences the enzyme stability. The removal of N-linked oligosaccharides by Endo Hf treatment decreases the enzyme stability) [Hernandez 2018]
Variants in Lolium arundinaceum: chimeric enzymes with the large subunit of Festuca enzyme and the small subunit of barley sucrose:fructan 6-D-fructosyltransferase have the same catalytic specificity as the native festuca enzyme and vice versa [Altenbach 2004]; chimeric enzymes with the large subunit of festuca 1-SST (LSuB) and the small subunit of barley sucrose:fructan 6-D-fructosyltransferase have the same catalytic specificity as the native festuca 1-SST [Altenbach 2005]; C203N (the mutant has an almost doubled relative hydrolytic activity in comparison to wild type enzyme) [Altenbach 2009]; L322F (the mutant shows wild type activity) [Altenbach 2009]; M173L (the mutant shows wild type activity) [Altenbach 2009]; W362Y (the mutant has an almost doubled relative hydrolytic activity in comparison to wild type enzyme) [Altenbach 2009]; Y248V (the mutant shows no activity) [Altenbach 2009]; Y317W (the mutant shows wild type activity) [Altenbach 2009]; Y408W (the mutant shows low activity) [Altenbach 2009]
Subunits in Lolium arundinaceum: substrate specificity is entirely determined by the large subunit, but expression of large subunit alone does not yield a functionally active enzyme [Altenbach 2004]; chimeric enzymes with the large subunit of festuca 1-SST (LSuB) and the small subunit of barley sucrose:fructan 6-D-fructosyltransferase have the same catalytic specificity as the native festuca 1-SST and vice versa. If the LSuB is expressed alone, it does not yield a functionally active enzyme. The small subunit of fructosyltransferases is essential for functional expression of the protein, but has no influence on the precise catalytic specificity of the enzyme [Altenbach 2005]; monomer (1 * 65000, SDS-PAGE) [Hernandez 2018]; monomer (1 * 64100, calculated from amino acid sequence) [Hernandez 2018]
pH optimum in Lolium arundinaceum: 5.5 [Hernandez 2018]
pH range in Lolium arundinaceum: 5-8 (the enzyme is active at pH 5.0-6.0. The enzyme shows more than 70% activity between pH 4.0 and 8.0) [Hernandez 2018]
Temperature optimum in Lolium arundinaceum: 45-50 °C [Hernandez 2018]
Temperature range in Lolium arundinaceum: 30-60 °C (the enzyme shows more than 70% activity between 30 and 55°C. 40 and 7% of the optimum activity is measured at 60 and 70°C, respectively) [Hernandez 2018]
pH stability in Lolium arundinaceum: 5-6.5 (between pH 5.0 and 6.5 (at 30°C), the enzyme shows remaining activities above 95% after 24 h incubation) [Hernandez 2018]
Thermal stability in Lolium arundinaceum: 30-50 °C (the half-life values of the enzyme incubated at 30, 40 and 50°C are more than 7 days, 74 h and 16 h, respectively. Temperatures higher than 55°C inactivated the enzyme. In the absence of methyl-alpha-D-glucopyranoside, the enzyme behaves significantly less thermostable (half-life of 42 min at 40°C in 100 mM sodium acetate buffer, pH 5.5)) [Hernandez 2018]
Cloning in Lolium arundinaceum: expression in tobacco protoplasts and in Pichia pastoris [Luscher 2000b]; expression in Pichia pastoris [Altenbach 2005]; expressed in Pichia pastoris [Altenbach 2009]; the enzyme fused to the Saccharomyces cerevisiae alpha-factor signal peptide and a C-terminal His6 tag is expressed in Pichia pastoris strain X-33 [Hernandez 2018]
Purification in Lolium arundinaceum: Q sepharose column chromatography [Hernandez 2018]
Names used in Lolium arundinaceum: 1-SST [Altenbach 2005, Altenbach 2009, Hernandez 2018]; sucrose:sucrose 1-D-fructosyltransferase [Altenbach 2005]; sucrose:sucrose 1-fructosyltransferase [Altenbach 2009]; sucrose-sucrose 1-fructosyltransferase [Hernandez 2018]

Protein in Triticum aestivum: studied in [Chevalier 1993, Puebla 1999, Kawakami 2002, Kawakami 2008, Nemati 2018]; activity negatively correlates with remobilization of carbon reserves [Yang 2004]; inv1 (Q575T1), 1-SST (Q8W430) [Schroeven 2008]; 1-SST (Q8W430) (1-SST (Q8W430): var. Homeros) [Verspreet 2013]
Natural substrates and products in Triticum aestivum: sucrose + sucrose -> D-glucose + 1F-beta-D-fructosylsucrose (first enzyme in the biosynthetic pathway of most fructans) [Chevalier 1993]; sucrose + sucrose -> D-glucose + 1F-beta-D-fructosylsucrose (the enzyme initiates fructan biosynthesis) [Puebla 1999]; sucrose + sucrose -> D-glucose + 1F-beta-D-fructosylsucrose (the enzyme is important in fructan accumulation during cold hardening of winter wheat) [Kawakami 2002]; the main 1-SST-catalyzed reaction is the formation of 1-kestotriose and glucose from two sucrose molecules. During incubation with 6G-kestotriose and sucrose, the enzyme is again able to form 1-kestotriose from sucrose. 1+6G-kestotetraose is formed during incubation with 6G-kestotriose and sucrose, also cf. EC 2.4.1.243 [Verspreet 2013]
Substrates and products in Triticum aestivum: sucrose + sucrose -> D-glucose + 1F-beta-D-fructosylsucrose [Chevalier 1993, Puebla 1999, Kawakami 2002]; sucrose + sucrose -> 1-kestose + D-glucose [Schroeven 2008]; sucrose + sucrose -> D-glucose + 1-kestose [Kawakami 2008]
Inhibitors (-) in Triticum aestivum: Ca2+ (10 mM, 62% inhibition) [Chevalier 1993]; choline chloride [Chevalier 1993]; Cu2+ (10 mM, 89% inhibition) [Chevalier 1993]; K+ (10 mM KCl, 20% inhibition, inhibition by ionic stength may be responsible for approximately 50% of the KCl inhibition) [Chevalier 1993]; Mn2+ (10 mM, 44% inhibition) [Chevalier 1993]; Zn2+ (10 mM, 91% inhibition) [Chevalier 1993]; enzyme is inhibited by water stress [Yang 2004]
Ki in Triticum aestivum: 122 mM for K+ [Chevalier 1993]
KM in Triticum aestivum: 266 mM for sucrose [Chevalier 1993]; 43 mM for sucrose (invertase mutant W23Y/N25S, 30°C, pH 5.0) [Schroeven 2008]; 215 mM for sucrose (invertase mutant W23Y, 30°C, pH 5.0) [Schroeven 2008]; 551 mM for sucrose (30°C, pH 5.0) [Schroeven 2008]; 551 mM for sucrose (wild-type sucrose:sucrose 1-fructosyltransferase, 30°C, pH 5.0) [Schroeven 2008]
Specific activity in Triticum aestivum: direct and rapid colorimetric procedure for the assay of plant extracts [Puebla 1999]
Function in Triticum aestivum: physiological function (fructan accumulation occurs mainly in the first 2 weeks after anthesis, and a maximal fructan concentration of 2.5 mg fructan per kernel is reached at 16 days after anthesis. Fructan synthesis is catalyzed by 1-SST (sucrose:sucrose 1-fructosyltransferase) and 6-SFT (sucrose:fructan 6-fructosyltransferase), and to a lesser extent by 1-FFT (fructan:fructan 1-fructosyltransferase). Despite the presence of 6G-kestotriose in wheat kernel extracts, the measured 6G-FFT (fructan:fructan 6G-fructosyltransferase) activity levels are low) [Verspreet 2013]
Expression in Triticum aestivum: up-regulated (there is an increase in the enzyme activity in a drought-sensitive wheat cultivar exposed to drought stress for 7 days by water cessation) [Nemati 2018]
Source tissue in Triticum aestivum: leaf [Chevalier 1993]; stem [Chevalier 1993]; root [Puebla 1999]; shoot [Puebla 1999]; leaf (higher levels of activity are found in leaf tissue of snow mold-resistant cultivar, which accumulates more fructan than other cultivars) [Kawakami 2002]; root (the level of the enzyme transcript increases from autumn to early winter in the crown-tissue of all field-grown wheat cultivars examined) [Kawakami 2002]; kernel [Verspreet 2013]; kernel (developing from anthesis until maturity. When sucrose is the sole substrate, 1-kestotriose formation is highest during the first 9 days after anthesis, as well as 1-SST activity for 1-kestotriose formation from sucrose and 6G-kestotriose, after which the latter activity suddenly decreases. Little 1-kestotriose formation is seen in wheat kernels harvested between 9 and 28 days after anthesis whereas no such activity is observed later on during kernel development. 1+6G-kestotetraose formation follows a similar pattern to 1-kestotriose synthesis throughout kernel development although the formed 1+6G-kestotetraose levels are always lower) [Verspreet 2013]; seedling [Nemati 2018]
Variants in Triticum aestivum: transformation of invertase EC 3.2.1.26 into sucrose:sucrose 1-fructosyltransferase by disruption of hydrogen bonding network by site directed mutagenesis in the 23WMNDPNG29 motif. Invertase mutant W23Y shows moderate increase in 1-kestose production, such as invertase mutant N25S. Double mutant W23Y/N25S shows a 17fold increase in transfructosylation capacity [Schroeven 2008]
pH optimum in Triticum aestivum: 5.5 [Chevalier 1993]
Cloning in Triticum aestivum: expression in Pichia pastoris [Kawakami 2002]; expressed in Oryza sativa [Kawakami 2008]
Application in Triticum aestivum: agriculture (acitivity is inhibited by water stress, and negatively correlates with the remobilization of carbon reserves) [Yang 2004]
Names used in Triticum aestivum: sucrose:sucrose 1-fructosyltransferase [Schroeven 2008, Kawakami 2008, Verspreet 2013]; 1-SST [Kawakami 2008, Verspreet 2013, Nemati 2018]; sucrose: sucrose 1-fructosyltransferase [Nemati 2018]

Protein in Helianthus tuberosus: studied in [Luescher 1996, Praznik 1990, Koops 1996, Puebla 1999, Yun 1996]; sst-1 (O81986) [Van der Meer 1998]; sst-1 (O81986) (Jerusalem artichoke) [Moon 2019]
Natural substrates and products in Helianthus tuberosus: sucrose + sucrose -> D-glucose + 1F-beta-D-fructosylsucrose (the enzyme is involved in fructan biosynthesis) [Koops 1996]; sucrose + sucrose -> D-glucose + 1F-beta-D-fructosylsucrose (the enzyme initiates fructan biosynthesis) [Puebla 1999]
Substrates and products in Helianthus tuberosus: in combination EC 2.4.1.99 and EC 2.4.1.100 can synthesize long-chain inulins in vitro from sucrose [Luescher 1996]; sucrose + sucrose -> D-glucose + 1F-beta-D-fructosylsucrose (product: formation of isokestose and upon prolonged incubation some nystose) [Luescher 1996]; sucrose + sucrose -> D-glucose + 1F-beta-D-fructosylsucrose [Praznik 1990, Koops 1996, Puebla 1999, Van der Meer 1998, Yun 1996]; 1,1-nystose + 1,1-nystose -> 1,1,1-fructosylnystose + 1-kestose (self-transfructosylation at a low rate) [Koops 1996]; 1-kestose + 1-kestose -> 1,1-nystose + sucrose (self-transfructosylation at a low rate) [Koops 1996]; the enzyme also catalyzes the removal of the terminal fructosyl unit from both 1-kestose and 1,1-nystose, which results in the release of sucrose and 1-kestose, respectively and free fructose. The enzyme has no hydrolytic activity against sucrose [Koops 1996]; sucrose + sucrose -> 1-kestose + D-glucose [Moon 2019]
Activators (+) in Helianthus tuberosus: pyridoxal-HCl (20 mM, stimulation to 147% of the control) [Koops 1996]; pyridoxine (20 mM, stimulation to 120% of the control) [Koops 1996]
Inhibitors (-) in Helianthus tuberosus: Ag+ (1 mM AgNO3, 92% inhibition) [Praznik 1990]; Hg2+ (HgCl2, 97% inhibition) [Praznik 1990]; PCMB (0.1 mM, 93% inhibition) [Praznik 1990]; Ag+ (1 mM, 15% inhibition) [Koops 1996]; Cu2+ (1 mM CuSO4, 47% inhibition) [Koops 1996]; iodoacetamide (1 mM, 10% inhibition) [Koops 1996]; Mn2+ (5 mM 20% inhibition) [Koops 1996]; NEM (1 mM, 10% inhibition) [Koops 1996]; Ag+ [Yun 1996]; Cu2+ [Yun 1996]; Hg2+ [Yun 1996]
Specific activity in Helianthus tuberosus: 0.126 µmol/min/mg [Praznik 1990]; direct and rapid colorimetric procedure for the assay of plant extracts [Puebla 1999]
Source tissue in Helianthus tuberosus: tuber [Luescher 1996, Praznik 1990, Koops 1996, Puebla 1999]
Subunits in Helianthus tuberosus: dimer (1 * 26000 + 1 * 59000, SDS-PAGE) [Luescher 1996]; electrophoresis or gel filtration under denaturing conditions yields a 27000 Da and a 55000 Da fragment [Koops 1996]
Molecular weight in Helianthus tuberosus: 26000 Da (1 * 26000 + 1 * 59000, SDS-PAGE) [Luescher 1996]; 59000 Da (1 * 26000 + 1 * 59000, SDS-PAGE) [Luescher 1996]; 67000 Da (gel filtration) [Praznik 1990, Koops 1996]; 90000 Da (non-denaturing PAGE) [Koops 1996]
pH optimum in Helianthus tuberosus: 5.4 [Praznik 1990]; 3.5-5 [Koops 1996]
pH range in Helianthus tuberosus: 2.7-6.5 (about 50% of maximal activity at pH 2.7 and at pH 6.5) [Koops 1996]
Temperature optimum in Helianthus tuberosus: 34 °C [Praznik 1990]; 20-25 °C (synthesis of 1-kestose) [Koops 1996]
Temperature range in Helianthus tuberosus: 5-37 °C (50% of maximal activity at 5°C and at 37°C, synthesis of 1-kestose) [Koops 1996]
Cloning in Helianthus tuberosus: expressed in tubers of Solanum tuberosum cultivar Desiree [Moon 2019]
Names used in Helianthus tuberosus: 1-SST [Moon 2019]; sucrose-sucrose 1-fructosyltransferase [Moon 2019]

Protein in Allium cepa: studied in [Shiomi 1985, Chevalier 1993, Yun 1996]; sst-1 (O81082) [Gadegaard 2008, Han 2010]
Substrates and products in Allium cepa: sucrose + sucrose -> D-glucose + 1F-beta-D-fructosylsucrose [Shiomi 1985, Chevalier 1993, Yun 1996, Han 2010]; sucrose + sucrose -> D-glucose + 1-kestose [Gadegaard 2008]
Inhibitors (-) in Allium cepa: Ag+ (0.25 mM AgNO3, 32.2% inhibition) [Shiomi 1985]; Ca2+ (0.25 mM CaCl2, 10.6% inhibition) [Shiomi 1985]; Co2+ (0.25 mM CoCl2, 12.7% inhibition) [Shiomi 1985]; Cu2+ (0.25 mM CuSO4, 11.1% inhibition) [Shiomi 1985]; Hg2+ (0.025 mM HgCl2, 53.8% inhibition) [Shiomi 1985]; Mn2+ (0.25 mM MnSO4, 45.7% inhibition) [Shiomi 1985]; PCMB (0.03 mM, 63% inhibition) [Shiomi 1985]; Ca2+ [Chevalier 1993]; Cu2+ [Chevalier 1993, Yun 1996]; K+ (no inhibition by KCl) [Chevalier 1993]; Mn2+ [Chevalier 1993]; Ag+ [Yun 1996]; Hg2+ [Yun 1996]
KM in Allium cepa: 0.083 mM for sucrose [Shiomi 1985]
Source tissue in Allium cepa: seed [Shiomi 1985]; bulb [Chevalier 1993, Yun 1996]
Subunits in Allium cepa: x * 70000, SDS-PAGE [Han 2010]
Molecular weight in Allium cepa: 68000 Da (gel filtration) [Shiomi 1985]; 70000 Da (x * 70000, SDS-PAGE) [Han 2010]
pH optimum in Allium cepa: 5.4 [Shiomi 1985]; 5 [Han 2010]
Temperature optimum in Allium cepa: 45 °C [Han 2010]
Thermal stability in Allium cepa: 20-37 °C (10 min, stable) [Shiomi 1985]; 45 °C (10 min, residual activity is 52% at pH 4.6 and at pH 5.4, 37% at pH 4.0, 35% at pH 6.0 and 5% at pH 7.0) [Shiomi 1985]; 50-60 °C (10 min, inactivation) [Shiomi 1985]; 100 °C (the enzyme is inactivated at 100°C after 10 min) [Han 2010]
Cloning in Allium cepa: expressed in Lolium perenne [Gadegaard 2008]; expressed in Escherichia coli DH5alpha cells [Han 2010]
Names used in Allium cepa: 1-SST [Gadegaard 2008]; sucrose:sucrose 1-fructosyltransferase [Gadegaard 2008, Han 2010]; FST-1 [Han 2010]

Protein in Cichorium intybus: L. var. foliosum cv. Flash [Van Den Ende 1996, Van den Ende 1999]; studied in [Singh 1971, Puebla 1999, Yun 1996, Kusch 2009, Wei 2016]; O24459 (L. var. foliosum cv.) [De Roover 2000]; O24459 [De Halleux 1997]
Natural substrates and products in Cichorium intybus: sucrose + sucrose -> D-glucose + 1F-beta-D-fructosylsucrose (EC 2.1.4.99, EC 2.4.1.100 and EC 3.2.1.26 simultaneously control fructan in young chicory roots) [Van den Ende 1999]; sucrose + sucrose -> D-glucose + 1F-beta-D-fructosylsucrose (key enzyme in fructan biosynthesis. After 1 month of growth plantelets do not contain the enzyme. The onset of fructan synthesis coincides with the increase in 1-SST activity in roots. Expression of the 1-SST gene can be observed in roots and leaves of stressed plants) [De Roover 2000]; sucrose + sucrose -> D-glucose + 1F-beta-D-fructosylsucrose (the enzyme initiates fructan biosynthesis) [Puebla 1999]; 2 sucrose -> D-glucose + beta-D-fructofuranosyl-(2->1)-beta-D-fructofuranosyl alpha-D-glucopyranoside [Wei 2016]
Substrates and products in Cichorium intybus: de-novo synthesis of fructans from sucrose in vitro by a combination of two purified enzymes: sucrose:sucrose 1-fructosyl transferase and fructan:fructan 1-fructosyl transferase [Van Den Ende 1996]; sucrose + sucrose -> D-glucose + 1F-beta-D-fructosylsucrose [Van Den Ende 1996, Van den Ende 1999, Singh 1971, De Roover 2000, Puebla 1999, De Halleux 1997, Yun 1996]; sucrose + sucrose -> D-glucose + 1-kestose (the enzyme catalyzes the first step, transferring one fructose moiety between two sucrose molecules) [Kusch 2009]
Inhibitors (-) in Cichorium intybus: cell wall/vacuolar inhibitor of fructosidase (0.001 mg) does not inhibit 1-SST activity [Kusch 2009]
Specific activity in Cichorium intybus: direct and rapid colorimetric procedure for the assay of plant extracts [Puebla 1999]; 0.054 µmol/min/mg (in 50 mM Na-acetate, pH 5.2, and 0.02% Na-azide for 60 min at 30°C) [Kusch 2009]
Expression in Cichorium intybus: down-regulated (enzyme expression is reduced under 0.1 mM 1-aminoyclopropane-1-carboxylic acid and cold (6°C) treatment) [Wei 2016]; up-regulated (0.01 mM abscisic acid upregulates enzyme expression in petiole and leaf 10-24 h after treatment. Prolonged abscisic acid treatment to 72 h causes an induction of enzyme expression also in taproot. The enzyme expression is also upregulated 10 days after nitrogen starvation in all three organs) [Wei 2016]
Source tissue in Cichorium intybus: plantlet (after 1 month of growth the activity is twice as high as in N-rich plants) [Van den Ende 1999]; root [Singh 1971, Puebla 1999, De Halleux 1997, Yun 1996]; leaf (expression of the 1-SST gene can be observed in roots and leaves of stressed plants) [De Roover 2000]; leaf (of the seedling) [De Roover 2000]; root (of the seedling) [De Roover 2000]; root (the onset of fructan synthesis coincides with the increase in 1-SST activity in roots. Expression of the 1-SST gene can be observed in roots and leaves of stressed plants) [De Roover 2000]; seedling [De Roover 2000]; leaf [Yun 1996, Wei 2016]; petiole [Wei 2016]; taproot [Wei 2016]
Molecular weight in Cichorium intybus: 49000 Da (SDS-PAGE) [Kusch 2009]
Cloning in Cichorium intybus: expressed in leaves of Nicotiana benthamiana [Kusch 2009]
Names used in Cichorium intybus: 1-SST [Kusch 2009, Wei 2016]; sucrose:sucrose 1-fructosyltransferase [Kusch 2009]; sucrose-sucrose 1-fructosyltransferase [Wei 2016]

Protein in Hordeum vulgare: studied in [Luscher 2000a, Chevalier 1993, Simmen 1993, Puebla 1999]; 1-sst (Q70LF5) (expression in Pichia pastoris) [Nagaraj 2004]
Natural substrates and products in Hordeum vulgare: sucrose + sucrose -> D-glucose + 1F-beta-D-fructosylsucrose [Chevalier 1993]; sucrose + sucrose -> D-glucose + 1F-beta-D-fructosylsucrose (the inducible enzyme is the key enzyme diverting sucrose into the biosynthetic pathways of the fructans by formation of 1-kestose, can act in concert with sucrose-sucrose fructosyl-6-transferase to initiate fructan accumulation in barley leaves) [Simmen 1993]; sucrose + sucrose -> D-glucose + 1F-beta-D-fructosylsucrose (the enzyme initiates fructan biosynthesis) [Puebla 1999]; enzyme ins the pacemaker enzyme of fructan synthesis in barley leaves [Nagaraj 2004]
Substrates and products in Hordeum vulgare: sucrose + sucrose -> D-glucose + 1F-beta-D-fructosylsucrose [Luscher 2000a, Puebla 1999]; sucrose + sucrose -> D-glucose + 1F-beta-D-fructosylsucrose (product: production of 1-kestose exclusively) [Simmen 1993]; 1-kestose + 1-kestose -> D-fructose + sucrose + ? (product: and formation of some nystose) [Nagaraj 2004]; sucrose + 1-kestose -> D-glucose + ? [Nagaraj 2004]; sucrose + sucrose -> D-glucose + ? [Nagaraj 2004]
Inhibitors (-) in Hordeum vulgare: K+ [Chevalier 1993]
KM in Hordeum vulgare: 200 mM for sucrose [Simmen 1993]
Specific activity in Hordeum vulgare: direct and rapid colorimetric procedure for the assay of plant extracts [Puebla 1999]
Source tissue in Hordeum vulgare: leaf (growth zones) [Luscher 2000a]; leaf [Chevalier 1993, Simmen 1993]; stem [Chevalier 1993]; shoot [Puebla 1999]
Post-translational modification in Hordeum vulgare: glycoprotein (contains six predicted glycosylation sites) [Nagaraj 2004]; proteolytic modification [Nagaraj 2004]
Subunits in Hordeum vulgare: x * 61800, calculated, x * 50000 and x * 52000, SDS-PAGE [Nagaraj 2004]; enzyme is subject to rapid turnover [Nagaraj 2004]
Molecular weight in Hordeum vulgare: 50000 Da (x * 61800, calculated, x * 50000 and x * 52000, SDS-PAGE) [Nagaraj 2004]; 52000 Da (x * 61800, calculated, x * 50000 and x * 52000, SDS-PAGE) [Nagaraj 2004]; 61800 Da (x * 61800, calculated, x * 50000 and x * 52000, SDS-PAGE) [Nagaraj 2004]
Temperature optimum in Hordeum vulgare: 30 °C [Simmen 1993]
pI in Hordeum vulgare: 5.02 (calculated) [Nagaraj 2004]
Purification in Hordeum vulgare: partial [Luscher 2000a]
Names used in Hordeum vulgare: 1-SST [Nagaraj 2004]

References:
[Van Den Ende 1996] Van Den Ende, W.; Van Laere, A. De-novo synthesis of fructans from sucrose in vitro by a combination of two purified enzymes (sucrose:sucrose 1-fructosyl transferase and fructan:fructan 1-fructosyl transferase) from chicory roots (Cichorium intybus) (1996), Planta, 200, 335-342.
[Van den Ende 1999] Van den Ende, W.; De Roover, J.; Van Laere, A. Effect of nitrogen concentration on fructan and fructan-metabolizing enzymes in young chicory plants (Cichorium intybus) (1999), Physiol. Plant., 105, 2-8.
[Luescher 1996] Luescher, M.; Erdin, C.; Sprenger, N.; Hochstrasser, U.; Boller, T.; Wiemken, A. Inulin synthesis by a combination of purified fructosyltransferases from tubers of Helianthus tuberosus (1996), FEBS Lett., 385, 39-42.
[Luscher 2000a] Luscher, M.; Hochstrasser, U.; Boller, T.; Wiemken, A. Isolation of sucrose:sucrose 1-fructosyltransferase (1-SST) from barley (Hordeum vulgare) (2000), New Phytol., 145, 225-232.
[Praznik 1990] Praznik, W.; Beck, R.H.F.; Spies, T. Isolation and characterization of sucrose:sucrose 1F-beta-D-fructosyltransferase from tubers of Helianthus tuberosus (1990), Agric. Biol. Chem., 54, 2429-2431.
[Shiomi 1985] Shiomi, N.; Kido, H.; Kiriyama, S. Purification and properties of sucrose:sucrose 1F-beta-D-fructosyltransferase in onion seeds (1985), Phytochemistry, 24, 695-698.
[Chevalier 1993] Chevalier, P.M.; Rupp, R.A. Inhibition of sucrose:sucrose fructosyl transferase by cationic and ionic strength (1993), Plant Physiol., 101, 589-594.
[Singh 1971] Singh, R.; Bhatia, I.S. Substrate specificity of fructosyl transferase from chicory roots (1971), Phytochemistry, 10, 2037-2039.
[De Roover 2000] De Roover, J.; Vandenbranden, K.; Van Laere, A.; Van den Ende, W. Drought induces fructan synthesis and 1-SST (sucrose: sucrose fructosyltransferase) in roots and leaves of chicory seedlings (Cichorium intybus L.) (2000), Planta, 210, 808-814.
[Luscher 2000b] Luscher, M.; Hochstrasser, U.; Vogel, G.; Aeschbacher, R.; Galati, V.; Nelson, C.J.; Boller, T.; Wiemken, A. Cloning and functional analysis of sucrose:sucrose 1-fructosyltransferase from tall fescue (2000), Plant Physiol., 124, 1217-1227.
[Simmen 1993] Simmen, U.; Obenland, D.; Boller, T.; Wiemken, A. Fructan synthesis in excised barley leaves. Identification of two sucrose-sucrose fructosyltransferases induced by light and their separation from constitutive invertases (1993), Plant Physiol., 101, 459-468.
[Koops 1996] Koops, A.J.; Jonker, H.H. Purification and characterization of the enzymes of fructan biosynthesis in tubers of Helianthus tuberosus Colombia. II. Purification of sucrose:sucrose 1-fructosyltransferase and reconstitution of fructan synthesis in vitro with purified sucrose:sucrose 1-fructosyltransferase and fructan:fructan 1-fructosyltransferase (1996), Plant Physiol., 110, 1167-1175.
[Puebla 1999] Puebla, A.F.; Battaglia, M.E.; Salerno, G.L.; Pontis, H.G. Sucrose-sucrose fructosyl transferase activity: A direct and rapid colorimetric procedure for the assay of plant extracts (1999), Plant Physiol. Biochem., 37, 699-702.
[Kawakami 2002] Kawakami, A.; Yoshida, M. Molecular characterization of sucrose:sucrose 1-fructosyltransferase and sucrose:fructan 6-fructosyltransferase associated with fructan accumulation in winter wheat during cold hardening (2002), Biosci. Biotechnol. Biochem., 66, 2297-2305.
[De Halleux 1997] De Halleux, S.; van Cutsem, P. Cloning and sequencing of the 1-SST cDNA from chicory root (1997), Plant Physiol., 113, 1003.
[Van der Meer 1998] Van der Meer, I.M.; Koops, A.J.; Hakkert, J.C. Cloning of the fructan biosynthesis pathway of Jerusalem artichoke (1998), Plant J., 15, 489-500.
[Yun 1996] Yun, J.W. Fructooligosaccharides - occurence, preparation, and application (1996), Enzyme Microb. Technol., 19, 107-117.
[Altenbach 2004] Altenbach, D.; Nuesch, E.; Meyer, A.D.; Boller, T.; Wiemken, A. The large subunit determines catalytic specificity of barley sucrose:fructan 6-fructosyltransferase and fescue sucrose:sucrose 1-fructosyltransferase (2004), FEBS Lett., 567, 214-218.
[Nagaraj 2004] Nagaraj, V.J.; Altenbach, D.; Galati, V.; Luescher, M.; Meyer, A.D.; Boller, T.; Wiemken, A. Distinct regulation of sucrose: sucrose-1-fructosyltransferase (1-SST) and sucrose: fructan-6-fructosyltransferase (6-SFT), the key enzymes of fructan synthesis in barley leaves: 1-SST as the pacemaker (2004), New Phytol., 161, 735-748.
[Yang 2004] Yang, J.; Zhang, J.; Wang, Z.; Zhu, Q.; Liu, L. Activities of fructan- and sucrose-metabolizing enzymes in wheat stems subjected to water stress during grain filling (2004), Planta, 220, 331-343.
[Altenbach 2005] Altenbach, D.; Nueesch, E.; Ritsema, T.; Boller, T.; Wiemken, A. Mutational analysis of the active center of plant fructosyltransferases: Festuca 1-SST and barley 6-SFT (2005), FEBS Lett., 579, 4647-4653.
[Gadegaard 2008] Gadegaard, G.; Didion, T.; Folling, M.; Storgaard, M.; Andersen, C.H.; Nielsen, K.K. Improved fructan accumulation in perennial ryegrass transformed with the onion fructosyltransferase genes 1-SST and 6G-FFT (2008), J. Plant Physiol., 165, 1214-1225.
[Schroeven 2008] Schroeven, L.; Lammens, W.; Van Laere, A.; Van den Ende, W. Transforming wheat vacuolar invertase into a high affinity sucrose:sucrose 1-fructosyltransferase (2008), New Phytol., 180, 822-831.
[Kusch 2009] Kusch, U.; Harms, K.; Rausch, T.; Greiner, S. Inhibitors of plant invertases do not affect the structurally related enzymes of fructan metabolism (2009), New Phytol., 181, 601-612.
[Altenbach 2009] Altenbach, D.; Rudino-Pinera, E.; Olvera, C.; Boller, T.; Wiemken, A.; Ritsema, T. An acceptor-substrate binding site determining glycosyl transfer emerges from mutant analysis of a plant vacuolar invertase and a fructosyltransferase (2009), Plant Mol. Biol., 69, 47-56.
[Kawakami 2008] Kawakami, A.; Sato, Y.; Yoshida, M. Genetic engineering of rice capable of synthesizing fructans and enhancing chilling tolerance (2008), J. Exp. Bot., 59, 793-802.
[Han 2010] Han, Y.; Chen, L.; Mao, D.; Tang, L.; Guan, L. Expression and activity analysis of sucrose:sucrose 1-fructosyltransferase from onion (2010), New Biotechnol., 27, 324-329.
[Verspreet 2013] Verspreet, J.; Cimini, S.; Vergauwen, R.; Dornez, E.; Locato, V.; Le Roy, K.; De Gara, L.; Van den Ende, W.; Delcour, J.A.; Courtin, C.M. Fructan metabolism in developing wheat (Triticum aestivum L.) kernels (2013), Plant Cell Physiol., 54, 2047-2057.
[Moon 2019] Moon, K.; Ko, H.; Park, J.; Sohn, J.; Cho, H.; Park, Y.; Kim, H.; Jeon, J. Expression of Jerusalem artichoke (Helianthus tuberosus L.) fructosyltransferases, and high fructan accumulation in potato tubers (2019), Appl. Biol. Chem., 62, 74 .
[Wei 2016] Wei, H.; Bausewein, A.; Steininger, H.; Su, T.; Zhao, H.; Harms, K.; Greiner, S.; Rausch, T. Linking expression of fructan active enzymes, cell wall invertases and sucrose transporters with fructan profiles in growing taproot of chicory (Cichorium intybus) Impact of hormonal and environmental cues (2016), Front. Plant Sci., 7, 1806 .
[Nemati 2018] Nemati, F.; Ghanati, F.; Gavlighi, H.A.; Sharifi, M. Fructan dynamics and antioxidant capacity of 4-day-old seedlings of wheat (Triticum aestivum) cultivars during drought stress and recovery (2018), Funct. Plant Biol., 45, 1000-1008 .
[Hernandez 2018] Hernandez, L.; Menendez, C.; Perez, E.R.; Martinez, D.; Alfonso, D.; Trujillo, L.E.; Ramirez, R.; Sobrino, A.; Mazola, Y.; Musacchio, A.; Pimentel, E. Fructooligosaccharides production by Schedonorus arundinaceus sucrose sucrose 1-fructosyltransferase constitutively expressed to high levels in Pichia pastoris (2018), J. Biotechnol., 266, 59-71 .